Pathway: NAD(+) biosynthesis
Organism: Syntrophomonas wolfei subsp. wolfei (strain DSM 2245B / Goettingen)

Class: Cofactor biosynthesis

Sub-pathway: NAD(+) from deamido-NAD(+) (ammonia route)
Step 1 of 1: NH(3)-dependent NAD(+) synthetase, gene nadE (Swol_1437), UniProt Q0AX10, EC 6.3.1.5
  deamido-NAD(+) + NH4(+) + ATP = AMP + diphosphate + NAD(+) + H(+) [RHEA:21188]
  Function: Catalyzes the ATP-dependent amidation of deamido-NAD to form NAD. Uses ammonia as a nitrogen source.
  Evidence for the pathway: by sequence model
